Organism: Legionella pneumophila (strain Paris)

Sub-pathway: menaquinol from 1,4-dihydroxy-2-naphthoate
Step 2 of 2: Ubiquinone/menaquinone biosynthesis C-methyltransferase UbiE, gene ubiE (lpp2970), UniProt Q5X0X6, EC 2.1.1.163, 2.1.1.201
  a 2-demethylmenaquinol + S-adenosyl-L-methionine = a menaquinol + S-adenosyl-L-homocysteine + H(+) [RHEA:42640]
  a 2-methoxy-6-(all-trans-polyprenyl)benzene-1,4-diol + S-adenosyl-L-methionine = a 5-methoxy-2-methyl-3-(all-trans-polyprenyl)benzene-1,4-diol + S-adenosyl-L-homocysteine + H(+) [RHEA:28286]
  Evidence for the pathway: by sequence model

Pathway: menaquinone biosynthesis (quinol/quinone metabolism) in Legionella pneumophila (strain Paris).
